Cofactors, Vitamins, Prosthetic Groups, Pigments (pathway)

ModelSEED model template for archaea, version 6. Each reaction is followed by the functional roles that bring it into a model.

S-Adenosyl-L-methionine + 2 H+ + Cobalt-precorrin 2 <=> S-Adenosyl-homocysteine + Cobalt-precorrin 3 (rxn04046; conditional)
  requires: Cobalt-precorrin-2 C(20)-methyltransferase (EC 2.1.1.151)
NADP + S-(Hydroxymethyl)glutathione <=> NADPH + H+ + S-Formylglutathione (rxn04938; conditional)
  requires: S-(hydroxymethyl)glutathione dehydrogenase (EC 1.1.1.284)
S-Adenosyl-L-methionine + UroporphyrinogenIII <=> S-Adenosyl-homocysteine + H+ + Precorrin 1 (rxn05005; conditional)
  requires: Uroporphyrinogen-III methyltransferase (EC 2.1.1.107)
S-Adenosyl-L-methionine + Precorrin 1 <=> S-Adenosyl-homocysteine + Precorrin 2 (rxn05006; conditional)
  requires: Uroporphyrinogen-III methyltransferase (EC 2.1.1.107)
ATP + CoA + fa1 => PPi + AMP + fa1coa (rxn05247; conditional)
  requires: Long-chain-fatty-acid--CoA ligase (EC 6.2.1.3)
ATP + CoA + fa4 => PPi + AMP + fa4coa (rxn05248; conditional)
  requires: Long-chain-fatty-acid--CoA ligase (EC 6.2.1.3)
ATP + CoA + fa3 => PPi + AMP + fa3coa (rxn05249; conditional)
  requires: Long-chain-fatty-acid--CoA ligase (EC 6.2.1.3)
ATP + CoA + fa6 => PPi + AMP + fa6coa (rxn05250; conditional)
  requires: Long-chain-fatty-acid--CoA ligase (EC 6.2.1.3)
ATP + CoA + fa12 => PPi + AMP + fa12coa (rxn05251; conditional)
  requires: Long-chain-fatty-acid--CoA ligase (EC 6.2.1.3)
ATP + CoA + fa11 => PPi + AMP + fa11coa (rxn05252; conditional)
  requires: Long-chain-fatty-acid--CoA ligase (EC 6.2.1.3)
ATP + CoA + Myristic acid => PPi + AMP + H+ + Myristoyl-CoA (rxn05736; conditional)
  requires: Long-chain-fatty-acid--CoA ligase (EC 6.2.1.3)
S-Adenosyl-L-methionine + S + Dethiobiotin => L-Methionine + H+ + BIOT + 5'-Deoxyadenosine (rxn08180; conditional)
H2O [cytosol] + ATP [cytosol] + BIOT [extracellular] => ADP [cytosol] + Phosphate [cytosol] + H+ [cytosol] + BIOT [cytosol] (rxn05223; conditional)
  requires: Substrate-specific component BioY of biotin ECF transporter AND Transmembrane component BioN of energizing module of biotin ECF transporter AND ATPase component BioM of energizing module of biotin ECF transporter
3 Fumarate + ProtoporphyrinogenIX <=> 3 Succinate + Protoporphyrin (rxn09180; conditional)
  requires: Protoporphyrinogen IX oxidase, oxygen-independent, HemG (EC 1.3.-.-) OR Protoporphyrinogen IX oxidase, oxygen-independent, HemG
ATP + CoA + octadecenoate => PPi + AMP + Octadecenoyl-CoA (rxn09448; conditional)
  requires: Long-chain-fatty-acid--CoA ligase (EC 6.2.1.3)
ATP + CoA + ocdca => PPi + AMP + H+ + strcoa (rxn09449; conditional)
  requires: Long-chain-fatty-acid--CoA ligase (EC 6.2.1.3)
ATP + CoA + hexadecenoate => PPi + AMP + Hexadecenoyl-CoA (rxn09450; conditional)
  requires: Long-chain-fatty-acid--CoA ligase (EC 6.2.1.3)
H2O + 2 ATP + 2 L-Glutamine + Hydrogenobyrinate => 2 ADP + PPi + 2 L-Glutamate + H+ + Hydrogenobyrinate diamide (rxn11544; conditional)
  requires: Cobyrinic acid A,C-diamide synthase
ATP + L-Glutamate + 10-Formyltetrahydrofolate => ADP + Phosphate + H+ + 10-Formyl-THF-L-glutamate (rxn01210; conditional)
  requires: Folylpolyglutamate synthase (EC 6.3.2.17) AND Dihydrofolate synthase (EC 6.3.2.12)
0.5 O2 + H+ + Precorrin 3A => Precorrin 3B (rxn11545; conditional)
  requires: Cobalamin biosynthesis protein CobG
H2O + NAD + Mg-Protoporphyrin IX 13-monomethyl ester <=> NADH + H+ + 13(1)-Hydroxy-Mg-protoporphyrin IX 13-monomethyl ester (rxn11940; conditional)
  requires: Mg-protoporphyrin IX monomethyl ester oxidative cyclase (anaerobic) (EC 1.14.13.81)
NAD + 13(1)-Hydroxy-Mg-protoporphyrin IX 13-monomethyl ester <=> NADH + H+ + 13(1)-Oxo-Mg-protoporphyrin IX 13-monomethyl ester (rxn11941; conditional)
  requires: Mg-protoporphyrin IX monomethyl ester oxidative cyclase (anaerobic) (EC 1.14.13.81)
NAD + 13(1)-Oxo-Mg-protoporphyrin IX 13-monomethyl ester <=> NADH + 2 H+ + Divinylprotochlorophyllide (rxn11942; conditional)
  requires: Mg-protoporphyrin IX monomethyl ester oxidative cyclase (anaerobic) (EC 1.14.13.81)
H2O [cytosol] + ATP [cytosol] + Vitamin B12 [extracellular] => ADP [cytosol] + Phosphate [cytosol] + H+ [cytosol] + Vitamin B12 [cytosol] (rxn05187; conditional)
  requires: Vitamin B12 ABC transporter, permease component BtuC AND Vitamin B12 ABC transporter, ATPase component BtuD AND Vitamin B12 ABC transporter, B12-binding component BtuF AND Vitamin B12 ABC transporter, ATP-binding protein BtuD AND Vitamin B12 ABC transporter, permease protein BtuC AND Vitamin B12 ABC transporter, substrate-binding protein BtuF
H2O [cytosol] + ATP [cytosol] + Vitamin B12r [extracellular] => ADP [cytosol] + Phosphate [cytosol] + H+ [cytosol] + Vitamin B12r [cytosol] (rxn05515; conditional)
  requires: Vitamin B12 ABC transporter, ATPase component BtuD AND Vitamin B12 ABC transporter, permease component BtuC AND Vitamin B12 ABC transporter, B12-binding component BtuF